Smallbone2013 - Yeast metabolic model with linlog rate law (BioModels BIOMD0000000471): Riboflavin metabolism
Organism: Saccharomyces cerevisiae S288C
5 reactions.
The model assigns no subsystems; reactions are grouped by the KEGG pathway of their KEGG reaction, so a group may be only a fragment of its pathway.

1. 3,4-dihydroxy-2-butanone-4-phosphate synthase
   D-ribulose 5-phosphate <=> 2-hydroxy-3-oxobutyl phosphate + formate  (cell)
   KEGG R07281

2. riboflavin synthase
   2-hydroxy-3-oxobutyl phosphate + 5-amino-6-(D-ribitylamino)uracil <=> 6,7-dimethyl-8-(1-D-ribityl)lumazine + phosphate  (cell)
   KEGG R04457

3. riboflavin synthase
   2 6,7-dimethyl-8-(1-D-ribityl)lumazine <=> 5-amino-6-(D-ribitylamino)uracil + riboflavin  (cell)
   KEGG R00066

4. GTP cyclohydrolase II
   GTP <=> 2,5-diamino-4-hydroxy-6-(5-phosphoribosylamino)pyrimidine + diphosphate + formate  (cell)
   KEGG R00425

5. 2,5-diamino-6-ribosylamino-4(3H)-pyrimidinone 5'-phosphate reductase (NADPH)
   2,5-diamino-4-hydroxy-6-(5-phosphoribosylamino)pyrimidine + NADPH <=> 2,5-diamino-6-(5-phosphono)ribitylamino-4(3H)-pyrimidinone + NADP(+)  (cell)
   KEGG R09376